6-phosphofructose-2-kinase

Organism: Saccharomyces cerevisiae S288C

Subunits
6-phosphofructose-2-kinase subunit I (PFK26, UniProt P40433), EC 2.7.1.105. Synthesis of fructose 2,6-bisphosphate.
6-phosphofructo-2-kinase subunit II (PFK27, UniProt Q12471), EC 2.7.1.105. Synthesis of fructose 2,6-bisphosphate.

Reactions catalysed
β-D-fructofuranose 6-phosphate + Adenosine triphosphate => Adenosine diphosphate + Hydrogen Ion + D-Fructose 2,6-bisphosphate